Pathway figure: MAPK signalling pathway
Paper: Signalling pathways in the osteogenic differentiation of periodontal ligament stem cells. Liuyu Ru, et al. Open Life Sci. 2023;18(1):20220706. PMC10505339, F3
Text mining of the figure suggests these Homo sapiens genes: MAPK1, MAPK3, MAPK11, MAPK12, MAPK13, MAPK14, MAPK8, MAPK9, MAPK10, MTG1, ZHX2, ARAF, BRAF, RAF1, KRAS, HRAS, NRAS, ATP8A2, WDTC1, MAPK7

Caption: MAPK signalling pathway. The activation of the MAPK signalling pathway begins with the conversion of GDP to GTP, which activates Ras. Activated Ras then recognises, binds to, and activates Raf. Subsequently, hydrolysis of GTP leads to the separation of active Raf from Ras. The active Raf, known as MAPKKK, further activates MAPKK. Finally, MAPKK activates MAPK. The active MAPK molecule translocates to the nucleus and triggers the activation of various transcription factors.
